Candidate Homo sapiens genes, from OCR of the figure and alias matching: PIK3CA, PIK3CB, PIK3CD, PIK3CG, PIK3R3, PIK3R4, PIK3R5, PIK3R6, PIK3R1, PIK3R2, MAPK1, MAPK3, MAPK11, MAPK12, MAPK13, MAPK14, MAPK8, MAPK9, MAPK10, EPHB2, AKT1, AKT2, AKT3, ESR1, ERAL1, MIR106B

Caption: Prolactin or estradiol activate Akt and MAPK signaling pathways via their membrane receptors. This leads to activation of ERα. Alternatively or additionally, ERα may be activated directly through the classical intracellular pathway. Once ERα is activated by one or both hormones, expression of miR-106b is increased. Increased expression of miR-106b facilitates cell proliferation through a decrease in p21 and increases cell migration through upregulation of messenchymal gene expression.
Paper: Involvement of miR-106b in tumorigenic actions of both prolactin and estradiol. Kuan-Hui Ethan Chen, et al. Oncotarget. 2017 May 30;8(22):36368-36382. PMC5482661, F6
Pathway figure: Involvement of miR-106b in tumorigenic actions of both prolactin and estradiol
